MNXR121513: thiohydroximate-O-sulfate sulfate/sulfur-lyase (nitrile-forming)

Reaction: sulfur (MNXM1107418) + 5-(methylsulfanyl)pentanenitrile (MNXM166526) + H(+) (MNXM1) + sulfate (MNXM58) = (Z)-4-methylsulfanylbutyl-N-(sulfonatooxy)methanimidothioate (MNXM164101)
Mass and charge balanced.
EC numbers: 4.8.1.5 (thiohydroximate-O-sulfate sulfate/sulfur-lyase (nitrile-forming))

The same reaction in each source database:
- MetaCyc RXN-18223: 4-(methylsulfanyl)-N-(sulfonatooxy)butanimidothioic acid => 5-(methylsulfanyl)pentanenitrile + sulfate + sulfur(0) + H+
- Rhea 69328: (Z)-4-methylsulfanylbutyl-N-(sulfonatooxy)methanimidothioate = 5-(methylsulfanyl)pentanenitrile + sulfur + sulfate + H(+)
